Target: KIF3C
Organism: Homo sapiens
Identifier: O14782
Protein name: Kinesin-like protein KIF3C

Regulation collected from pathway and interaction resources:
AR (Androgen receptor) regulates transcription of KIF3C [HTRIdb; PMID 20610535]
Binding partners, no direction known: KIF3A [HINT, HPRD; PMID 26496610, 33961781, 35271311, 9450952]; KIF3C [HINT, HPRD; PMID 9450952, 9487132]

Intercellular roles and location: intracellular